1-(3-chlorophenyl)biguanide
organism not stated, Comparative Toxicogenomics Database, MeSH C065734

1-(3-chlorophenyl)biguanide results in increased activity of protein:
- HTR3A (PMID 9736758)

Interactions in context:
- 1-(3-chlorophenyl)biguanide results in increased activity of [HTR3A protein binds to CHRNA4 protein] (PMID 9736758)
